Pathway figure: Hypothetical model of chemoresistance in human ovarian cancer cells
Paper: Phytochemicals: A Multitargeted Approach to Gynecologic Cancer Therapy. Lee Farrand, et al. Biomed Res Int. 2014;2014:890141. PMC4100437, Figure 1
Candidate Homo sapiens genes, from OCR of the figure and alias matching: CDK6, CDK4, MDM2, BAX, XIAP, FAS

Caption: A hypothetical model of chemoresistance in human ovarian cancer cells. In a chemosensitive ovarian cancer cell (a), cisplatin activates p53, leading to upregulation of proteins promoting cell cycle arrest, such as p21, and of proapoptotic proteins such as Bax and Fas. This activates both the intrinsic (mitochondrial) and the extrinsic (death-receptor) apoptotic pathways, the overall result of which is the activation of the execution caspase-3 (and caspase-7, not shown). In these cells, cell survival mediators such as Xiap, Akt, and Flip (shown in red) are downregulated or are in their inactive state. In chemoresistant cells (b), increased p53 ubiquitination by MDM2 results in the maintenance of low levels of p53, despite the presence of cisplatin. Moreover, cisplatin fails to downregulate Xiap, thereby maintaining an active state of the PI3K/Akt pathway. In addition, binding of TNFR2 by TNFα leads to upregulation of FLIP through the NF-κB pathway, thus inhibiting the proapoptotic actions of the cytokine through TNFR1. Overall, as a consequence of a failure to activate the caspase cascade in response to the chemotherapeutic agent, these cells have lost their capacity to undergo apoptosis and thus became chemoresistant. Taken from [].
